A compound

Properties:
  Formula: C24H38O8
  Exact mass: 454.2567
  Mol weight: 454.55

Classification:
  Lipids > PR  Prenol lipids > PR01 Isoprenoids > PR0104 C20 isoprenoids (diterpenes) > PR010418 Leucothol and grayanotoxane diterpenoids
  Phytochemical compounds > Terpenoids > Diterpenoids (C20) > Grayanoids

This compound is Rhodojaponin IV.
KEGG compound C09180

Cross-references:
  CAS: 30460-34-5
  PubChem: 11372
  KNApSAcK: C00003479
  NIKKAJI: J19.092F
